Left side:
- dihydroprecondylocarpine acetate: CHEBI:142770; formula C23H29N2O4, charge 1; SMILES CCC1C=[N+]2CCc3c([nH]c4ccccc34)[C@@](COC(C)=O)(C(=O)OC)[C@H]1CC2
Right side:
- (-)-tabersonine [tabersoninium(1+)]: CHEBI:57893; formula C21H25N2O2, charge 1; SMILES CC[C@]12C=CC[NH+]3CC[C@]4(C(=C(C(=O)OC)C1)Nc1ccccc14)[C@@H]32
- acetate: CHEBI:30089; formula C2H3O2, charge -1; SMILES CC(=O)[O-]
- H(+) [hydron]: CHEBI:15378; formula H, charge 1; SMILES [H+]
Reaction SMILES (left to right): [H][C@]12CC[N+](=CC1CC)CC/C1=C(\NC3=C1C=CC=C3)[C@@]2(COC(C)=O)C(=O)OC>>[H][C@]12[NH+]3CC=C[C@@]1(CC)C/C(C(=O)OC)=C1/NC4=CC=CC=C4[C@@]12CC3.CC(=O)[O-].[H+]
Status: approved, chemically balanced.

Enzymes curated in Swiss-Prot (1 proteins, 1 organisms):
- Catharanthus roseus (Madagascar periwinkle) (Vinca rosea): TS, Tabersonine synthase (A0A2P1GIW3; physiological direction left-to-right; experimental; PMID:29511102, PMID:29724909, PMID:32066966)

Literature: PMID:29724909, PMID:29511102

These participants make up RHEA:58584: dihydroprecondylocarpine acetate = (-)-tabersonine + acetate + H(+)
